The Notch Signaling Pathway in Recovery of Cardiac Function after Myocardial Infarction
The Role of the Notch Signaling Pathway in Recovery of Cardiac Function after Myocardial Infarction. Olga Kachanova, et al. Int J Mol Sci. 2022 Oct;23(20):12509. PMC9604421, F8

The role of Notch in angiogenesis. VEGF triggers the expression of DLL4 ligands in a leading tip cell, triggering the Notch in adjacent stalk cells. The direction of migration of tip cells is determined by the CXCR4 chemokine receptors. “Created with BioRender.com”.

Text mining of the figure suggests these Mus musculus genes: tip, Dll4, Jag1
